mycolactone B biosynthetic gene cluster from Mycobacterium ulcerans Agy99 (MIBiG BGC0000103)

Organism: Mycobacterium ulcerans Agy99 (NCBI taxon 362242)
Biosynthetic class: PKS
Locus: BX649209.1, positions 30054-137271
Annotation: completeness unknown, quality questionable.

Compounds
- mycolactone B: C44H70O9, 742.5020 Da; SMILES C[C@@H](O)C[C@@H](O)[C@H](C)\C=C(/C)C[C@H](C)[C@H]1C\C=C(C)/C[C@H](C)[C@H](CCCC(=O)O1)OC(=O)\C=C\C(\C)=C\C(\C)=C\C=C\C(\C)=C\[C@H](O)[C@@H](O)C[C@H](C)O; bioactivity: cytotoxic, immunosuppressive; database ids npatlas:NPA019693

Genes, in cluster order
- mlsB (MUP032c, CAE46843.1; 14130 aa, - strand): Type I modular polyketide synthase. predicted role: biosynthetic; domain order PKS_KS(Hybrid-KS) - PKS_AT - PKS_DH - PKS_KR - ACP - PKS_KS(Modular-KS) - PKS_AT - PKS_KR - ACP - PKS_KS(Modular-KS) - PKS_AT - PKS_KR - ACP - PKS_KS(Modular-KS) - PKS_AT - PKS_DH - PKS_KR - ACP - PKS_KS(Modular-KS) - PKS_AT - PKS_DH - PKS_KR - ACP - PKS_KS(Modular-KS) - PKS_AT - PKS_DH - PKS_KR - ACP - PKS_KS(Modular-KS) - PKS_AT - PKS_DH - PKS_KR - ACP - PKS_KS(Modular-KS) - PKS_AT - PKS_DH - PKS_KR - ACP
- MUP033c (CAE46844.1; 124 aa, - strand): putative transposase
- MUP034c (CAE46845.1; 179 aa, - strand): putative transposase
- MUP035 (CAE46846.1; 237 aa, + strand): putative transposase. predicted role: other
- MUP036c (CAE46847.1; 444 aa, - strand): probable transposase for the insertion element IS2606. predicted role: other
- MUP037 (CAE46848.1; 451 aa, + strand): putative transposase
- MUP038c (CAE46849.1; 301 aa, - strand): possible thioesterase. predicted role: biosynthetic, additional; domains PF00561, Abhydrolase_6
- mlsA2 (MUP039c, CAE46850.1; 2410 aa, - strand): Type I modular polyketide synthase. predicted role: biosynthetic; domain order PKS_Docking_Nterm - PKS_KS(Modular-KS) - PKS_AT - PKS_DH - PKS_ER - PKS_KR - ACP
- mlsA1 (MUP040c, CAE46851.1; 16990 aa, - strand): Type I modular polyketide synthase. predicted role: biosynthetic; domain order PKS_KS(Hybrid-KS) - PKS_AT - PKS_DH - PKS_KR - ACP - PKS_KS(Modular-KS) - PKS_AT - PKS_DH - PKS_KR - ACP - PKS_KS(Modular-KS) - PKS_AT - PKS_DH - PKS_ER - PKS_KR - ACP - PKS_KS(Modular-KS) - PKS_AT - PKS_DH - PKS_KR - ACP - PKS_KS(Modular-KS) - PKS_AT - PKS_DH - PKS_ER - PKS_KR - ACP - PKS_KS(Modular-KS) - PKS_AT - PKS_KR - ACP - PKS_KS(Modular-KS) - PKS_AT - PKS_DH - PKS_KR - ACP - PKS_KS(Modular-KS) - PKS_AT - PKS_DH - PKS_ER - PKS_KR - ACP - PKS_KS(Modular-KS) - PKS_AT - PKS_DH - PKS_KR - ACP - PKS_Docking_Cterm

References: PMID 14736915